An Endothelial-specific microRNA Governs Vascular Integrity and Angiogenesis
An Endothelial-specific microRNA Governs Vascular Integrity and Angiogenesis. Shusheng Wang, et al. Dev Cell. ;15(2):261-271. PMC2685763, Figure 7

Binding of VEGF and FGF to their receptors on ECs leads to activation of the MAP kinase signaling pathway, which culminates in the nucleus to stimulate the transcription of genes involved in angiogenesis. miR-126 represses the expression of Spred-1, a negative regulator of Ras/MAP kinase signaling. Thus, loss of miR-126 function diminishes MAP kinase signaling in response to VEGF and FGF, whereas gain of miR-126 function enhances angiogenic signaling.

Text mining of the figure suggests these Homo sapiens genes: NRAS, KRAS, EGFL7, MAP2K1, ARAF, MAPK3, RAF1, MAPK1, BRAF, MAP2K2, HRAS
